iSB619: Citric Acid Cycle
Organism: Staphylococcus aureus subsp. aureus N315
14 reactions and 15 genes.

reaction | equation | compartment | EC | gene rule | PMID
NADTRHD: NAD transhydrogenase | NAD+ + NADPH → NADH + NADP+ | cytosol | 1.6.1.3, 1.6.1.2, 1.6.1.1 | - | -
PC: Pyruvate carboxylase | ATP + Bicarbonate + Pyruvate → ADP + H+ + Oxaloacetate + Phosphate | cytosol | 6.4.1.1 | SA_RS05455 | -
CS: Citrate synthase | Acetyl-CoA + H2O + Oxaloacetate → Citrate + CoA + H+ | cytosol | 2.3.3.16, 2.3.3.1, 2.3.3.3 | SA_RS08550 | -
ACONT: Aconitate hydratase | Citrate ⇌ Isocitrate | cytosol | 4.2.1.3 | SA_RS06730 | -
ICDHyr: Isocitrate dehydrogenase (NADP) | Isocitrate + NADP+ ⇌ 2-Oxoglutarate + CO2 + NADPH | cytosol | 1.1.1.42 | SA_RS08545 | -
AKGDa: Oxoglutarate dehydrogenase (lipoamide) | 2-Oxoglutarate + H+ + Lipoamide → CO2 + S Succinyldihydrolipoamide | cytosol | 1.2.4.2 | SA_RS07065 | -
AKGDb: Oxoglutarate dehydrogenase (dihydrolipoamide S-succinyltransferase) | CoA + S Succinyldihydrolipoamide → Dihydrolipoamide + Succinyl-CoA | cytosol | 2.3.1.61 | SA_RS07060 | -
SUCOAS: Succinyl-CoA synthetase (ADP-forming) | ATP + CoA + Succinate ⇌ ADP + Phosphate + Succinyl-CoA | cytosol | 6.2.1.5 | SA_RS06170 and sucC | -
MDH: Malate dehydrogenase | L-Malate + NAD+ ⇌ H+ + NADH + Oxaloacetate | cytosol | 1.1.1.37, 1.1.1.299 | - | -
PPCK: Phosphoenolpyruvate carboxykinase | ATP + Oxaloacetate → ADP + CO2 + Phosphoenolpyruvate | cytosol | 4.1.1.49 | SA_RS09060 | -
PROD2: Proline dehydrogenase | FAD + L-Proline → 1-Pyrroline-5-carboxylate + FADH2 + H+ | cytosol | 1.5.-.-, 1.5.99.8 | SA_RS08935 | -
SUCD1: Succinate dehydrogenase | FAD + Succinate ⇌ FADH2 + Fumarate | cytosol | 1.3.5.1 | sdhB and sdhA and SA_RS05635 | -
FUM: Fumarase | Fumarate + H2O ⇌ L-Malate | cytosol | 4.2.1.2 | SA_RS09430 | -
MDH3: Malate dehydrogenase (menaquinone 8 as acceptor) | L-Malate + Menaquinone 8 → Menaquinol 8 + Oxaloacetate | cytosol | - | SA_RS13735 | -

Genes: SA_RS06730, SA_RS08550, SA_RS07065, SA_RS07060, SA_RS09430, SA_RS08545, SA_RS13735, SA_RS09060, SA_RS05455, SA_RS08935, sdhB, sdhA, SA_RS05635, SA_RS06170, sucC